Curated chemical-gene interactions, Comparative Toxicogenomics Database
Organism: Rattus norvegicus

Effects on cell and tissue processes:
- the compound inhibits the reaction [[Myristic Acid co-treated with Succinic Acid co-treated with Rotenone co-treated with Adenosine Diphosphate] results in decreased cellular respiration], in Muscle, Skeletal, Mitochondria (PMID 31629068)
- the compound results in increased positive regulation of mitochondrial membrane permeability, in Myocytes, Cardiac, Cells, Cultured (PMID 22226756)

Compound: Alamethicin (MeSH D000408)
